Function of CD8+ T cell-derived EVs on tumors
Extracellular vesicle-mediated communication between CD8+ cytotoxic T cells and tumor cells. Zeyu Huang, et al. Front Immunol. 2024;15(NA). PMC10982391, F3

The function of CD8+ T cell-derived EVs on tumors. CD8+ T cell-derived EVs possess the unique properties of both promoting tumor immune escape and enhancing the anti-tumor effect within tumor tissues. (A) CD8+ T cell-derived EVs carrying TCR and FasL lead to the downregulation of pMHC I and induce DCs apoptosis via the Fas/FasL pathway. The FasL, as the ligand for Fas, can upregulate MMP9, promoting tumor invasion. Moreover, EVs from exhausted CD8+ T cells containing lncRNAs have been demonstrated to impair the anticancer function of CD8+ T cells. (B) CD8+ T cell-derived EVs contain miRNAs that exert a role in modulating the tumor stroma, restoring the TME, and regulating signaling pathways to inhibit tumor development. Additionally, the PD-1 molecules present on the surface of EVs derived from CD8+ T cells can induce internalization of PD-L1, thereby reducing PD-L1-mediated immune evasion. TCR, T cell receptor; pMHC I, peptide major histocompatibility complex class I; FasL, Fas ligand; LFA-1, lymphocyte function-associated antigen-1; PD-1, programmed cell death protein 1; PD-L1, programmed cell death ligand-1; MMP9, matrix metalloprotease-9; LncRNAs, long non-coding RNAs; TME, tumor microenvironment

Text mining of the figure suggests these Homo sapiens genes: FAS, FASN, SEMA6A, ITGAL, ITGB2, FASLG, ICAM1, TRBV20OR9-2, TRA, TRB, TRD, TRG, MMP9, CD8A, CD8B, PDCD1, RPL17, CD274
